UBIAD1, UbiA prenyltransferase domain containing 1 (Macaca mulatta)

Lipid-related gene in the LIPID MAPS Proteome Database (LMP014988). Gene ID 714320. UniProt F7GJ37.

Alternate names: ubiA prenyltransferase domain-containing protein 1;
Map Location: chromosome:1
GO function: antioxidant activity (IEA); prenyltransferase activity (IEA)
GO process: vitamin K biosynthetic process (IEA)
GO component: endoplasmic reticulum (IEA); integral component of Golgi membrane (IEA); nucleus (IEA)
Domains: UbiA prenyltransferase domain containing protein 1; UbiA prenyltransferase family